Increase, porcupine-induced Wnt secretion and Wnt signaling activation leads to beta-catenin activation
Key event relationship 2070, AOP-Wiki
Upstream event: Increase, porcupine-induced Wnt secretion and Wnt signaling activation
Downstream event: beta-catenin activation

Taxa (evidence): Homo sapiens (high)
Life stages: All life stages (high)
Sex: Unspecific (high)

Part of:
- Increase in reactive oxygen species (ROS) leading to human treatment-resistant gastric cancer (AOP 298)

Description:
Secreted Wnt ligand stimulates Wnt/beta-catenin signaling, in which beta-catenin is activated. Wnt ligand binds to Frizzled receptor, which leads to GSK3beta inactivation. GSK3beta inactivation leads to beta-catenin dephosphorylation, which avoids the ubiquitination of the beta-catenin and stabilizes the beta-catenin (Clevers & Nusse, 2012). The translocation of stabilized beta-catenin induces the transcription of genes involved in proliferation (Pai et al., 2017).

Biological plausibility:
Canonical Wnt pathway consists of Wnt, GSK3beta, and beta-catenin cascade (Clevers & Nusse, 2012; Hatsell, Rowlands, Hiremath, & Cowin, 2003).
GSK3beta recruitment to LRP6 leads to form un-phosphorylated beta-catenin inducing the stabilization and translocation of the beta-catenin (MacDonald, Tamai, & He, 2009).
Stabilized beta-catenin accumulates in cytosol and translocates into the nucleus leading to beta-catenin activation (MacDonald et al., 2009).

Empirical evidence:
[Incidence concordance]
Dishevelled (DVL), a positive regulator of Wnt signaling, form the complex with FZD and lead to trigger the Wnt signaling together with Wnt coreceptor low-density lipoprotein (LDL) receptor-related protein 6 (LRP6) (Clevers & Nusse, 2012; Jiang, Charlat, Zamponi, Yang, & Cong, 2015). Wnt binds to FZD and activates the Wnt signaling (Clevers & Nusse, 2012; Janda, Waghray, Levin, Thomas, & Garcia, 2012; Nile, Mukund, Stanger, Wang, & Hannoush, 2017). Wnt binding towards FZD induces the formation of the protein complex with LRP5/6 and DVL, leading to the downstream signaling activation including beta-catenin (Clevers & Nusse, 2012).

Uncertainties and inconsistencies:
Some Wnt ligands bind to FZD, leading to Wnt/beta-catenin signaling inactivation. DVL, a positive regulator of Wnt signaling, has a controversial role to promote Wnt receptor degradation (Jiang et al., 2015). DVL-dependent regulation of FZD level is involved in mTORC1 signaling suppression via Wnt/beta-catenin signaling (Zeng et al., 2018)
GSK3beta phosphorylates LRP6 as well as remaining GSK3 beta phosphorylates beta-catenin which would be ubiquitinated and degradated (MacDonald et al., 2009).

Known modulating factors:
FZD5 can activate WNT3A/beta-catenin signaling in a dose-dependent manner (Hua et al., 2018). The increase in FZD5 protein enhances cell response to WNT3A. (Hua et al., 2018). LRP5 can augment WNT3A/beta-catenin signaling in a dose-dependent manner (Hua et al., 2018). The binding of Wnt and FZD induce the formation of the protein complex with the Dvl, Axin, CK1 GSK3, beta-catenin and APC to induce the beta-catenin translocation into the nucleus (Clevers & Nusse, 2012).

Response-response relationship:
Wnt3 promotes proliferation and survival in HUVECs (Shen et al., 2018).
GSK3beta inhibition by 1 uM of SB216763 or 5 uM of BRD3731 results in the decreased phosphorylation and stabilization of beta-catenin (Stump et al., 2019). The level of beta-catenin is increased by the inhibition of GSK3beta kinase activity (Stump et al., 2019). GSK3beta inhibition by small interference RNA (siRNA) of GSK3beta results in the decreased phosphorylation and increased expression of beta-catenin (Stump et al., 2019).

Time scale:
FZD7 enhances the activity of canonical Wnt/beta-catenin signaling with the treatment of WNT3A for 1 to 6 hrs (Cao et al., 2017). The treatment with SB216763 or BRD3731, GSK3beta inhibitors, decreases phosphorylated beta-catenin and increased beta-catenin expression in 48 hours (Stump et al., 2019). The cells are treated with GSK3beta small interference RNA (siRNA) for 48 hours to silence the expression of GSK3beta, which results in the activation of beta-catenin pathway (Stump et al., 2019).

Feedback loops:
Beta-catenin is required and sufficient for the sequestration of GSK3 in acidic cytoplasmic endosomes (Taelman et al., 2010). Beta-catenin, of which level increases in Wnt signaling, facilitates GSK3 sequestration leading to feed-forward loop formation (Taelman et al., 2010). The Wnt ligand is antagonized with secreted Frizzled-related proteins (sFRPs) and Wnt inhibitory protein (WIF), both of which can bind Wnts and inhibit interactions between WNT and FZD (Bovolenta, Esteve, Ruiz, Cisneros, & Lopez-Rios, 2008; Clevers & Nusse, 2012). The Dickkopf 1 (DKK1) can disrupts Wnt-induced FZD-LRP6 complex formation (Clevers & Nusse, 2012; Ellwanger et al., 2008; Semenov, Zhang, & He, 2008).

Taxonomic applicability:
Wnt/beta-catenin signaling, which regulates key cellular functions including proliferation, is a highly conserved pathway through evolution (Pai et al., 2017).

References:
Bovolenta, P., Esteve, P., Ruiz, J. M., Cisneros, E., & Lopez-Rios, J. (2008). Beyond Wnt inhibition: new functions of secreted Frizzled-related proteins in development and disease. J Cell Sci, 121(Pt 6), 737-746. doi:10.1242/jcs.026096
Cao, T. T., Xiang, D., Liu, B. L., Huang, T. X., Tan, B. B., Zeng, C. M., . . . Fu, L. (2017). FZD7 is a novel prognostic marker and promotes tumor metastasis via WNT and EMT signaling pathways in esophageal squamous cell carcinoma. Oncotarget, 8(39), 65957-65968. doi:10.18632/oncotarget.19586
Clevers, H., & Nusse, R. (2012). Wnt/beta-catenin signaling and disease. Cell, 149(6), 1192-1205. doi:10.1016/j.cell.2012.05.012
Ellwanger, K., Saito, H., Clement-Lacroix, P., Maltry, N., Niedermeyer, J., Lee, W. K., . . . Niehrs, C. (2008). Targeted disruption of the Wnt regulator Kremen induces limb defects and high bone density. Mol Cell Biol, 28(15), 4875-4882. doi:10.1128/MCB.00222-08
Hatsell, S., Rowlands, T., Hiremath, M., & Cowin, P. (2003). Beta-catenin and Tcfs in mammary development and cancer. J Mammary Gland Biol Neoplasia, 8(2), 145-158. Retrieved from https://www.ncbi.nlm.nih.gov/pubmed/14635791
Hua, Y., Yang, Y., Li, Q., He, X., Zhu, W., Wang, J., & Gan, X. (2018). Oligomerization of Frizzled and LRP5/6 protein initiates intracellular signaling for the canonical WNT/beta-catenin pathway. J Biol Chem, 293(51), 19710-19724. doi:10.1074/jbc.RA118.004434
Janda, C. Y., Waghray, D., Levin, A. M., Thomas, C., & Garcia, K. C. (2012). Structural basis of Wnt recognition by Frizzled. Science, 337(6090), 59-64. doi:10.1126/science.1222879
Jiang, X., Charlat, O., Zamponi, R., Yang, Y., & Cong, F. (2015). Dishevelled promotes Wnt receptor degradation through recruitment of ZNRF3/RNF43 E3 ubiquitin ligases. Mol Cell, 58(3), 522-533. doi:10.1016/j.molcel.2015.03.015
MacDonald, B. T., Tamai, K., & He, X. (2009). Wnt/beta-catenin signaling: components, mechanisms, and diseases. Dev Cell, 17(1), 9-26. doi:10.1016/j.devcel.2009.06.016
Nile, A. H., Mukund, S., Stanger, K., Wang, W., & Hannoush, R. N. (2017). Unsaturated fatty acyl recognition by Frizzled receptors mediates dimerization upon Wnt ligand binding. Proc Natl Acad Sci U S A, 114(16), 4147-4152. doi:10.1073/pnas.1618293114
Pai SG, Carneiro BA, Mota JM, Costa R, Leite CA, Barroso-Sousa R, Kaplan JB, Chae YK, Giles FJ. Wnt/beta-catenin pathway: modulating anticancer immune response. J Hematol Oncol. 2017 May 5;10(1):101. doi: 10.1186/s13045-017-0471-6. PMID: 28476164; PMCID: PMC5420131.
Semenov, M. V., Zhang, X., & He, X. (2008). DKK1 antagonizes Wnt signaling without promotion of LRP6 internalization and degradation. J Biol Chem, 283(31), 21427-21432. doi:10.1074/jbc.M800014200
Shen, M., Bai, D., Liu, B., Lu, X., Hou, R., Zeng, C., . . . Yin, T. (2018). Dysregulated Txnip-ROS-Wnt axis contributes to the impaired ischemic heart repair in diabetic mice. Biochimica et biophysica acta. Molecular basis of disease, 1864(12), 3735-3745. doi:10.1016/j.bbadis.2018.09.029
Stump, B., Shrestha, S., Lamattina, A. M., Louis, P. H., Cho, W., Perrella, M. A., . . . El-Chemaly, S. (2019). Glycogen synthase kinase 3-beta inhibition induces lymphangiogenesis through beta-catenin-dependent and mTOR-independent pathways. PLoS One, 14(4), e0213831. doi:10.1371/journal.pone.0213831
Taelman, V. F., Dobrowolski, R., Plouhinec, J. L., Fuentealba, L. C., Vorwald, P. P., Gumper, I., . . . De Robertis, E. M. (2010). Wnt signaling requires sequestration of glycogen synthase kinase 3 inside multivesicular endosomes. Cell, 143(7), 1136-1148. doi:10.1016/j.cell.2010.11.034
Zeng, H., Lu, B., Zamponi, R., Yang, Z., Wetzel, K., Loureiro, J., . . . Cong, F. (2018). mTORC1 signaling suppresses Wnt/beta-catenin signaling through DVL-dependent regulation of Wnt receptor FZD level. Proc Natl Acad Sci U S A, 115(44), E10362-E10369. doi:10.1073/pnas.1808575115